Pathway figure: Cellular response to growth factor (GF) via its receptor
Paper: Overgrowth Syndromes—Evaluation, Diagnosis, and Management. Joshua Manor, et al. Front Pediatr. 2020;8:574857. PMC7661798, F4
Text mining of the figure suggests these Homo sapiens genes: PIK3CA, MTOR, PTEN
Text mining of the figure suggests these Mus musculus genes: Pik3ca, Mtor, Pten

Caption: The cellular response to growth factor (GF) via its receptor. Upon dimerization of the receptor, IRS1 (insulin receptor substrate 1) is phosphorylated and activates (via its SH2 domain) downstream effectors, particularly PI3K (phosphatidylinositol 3-kinase). The latter, in turn, phosphorylates the second messenger PIP2 (phosphatidylinositol 4,5-bisphosphate), resulting in the activation of AKT (protein kinase B), which activates the mTORC1 (mammalian target of rapamycin complex 1). This pathway promotes cellular proliferation (via AKT) and also promotes angiogenesis and protein synthesis via the mTORC1 effector. Overactivation of the catalytic unit of PI3K, called PIK3CA, or AKT1 may result in uncontrolled activation of this pathway and signal-independent (over) growth. The former is seen in PIK3CA-related overgrowth spectrum (PROS) and the latter in Proteus syndrome, both are segmental overgrowth syndromes. A similar picture can be seen with biallelic deactivation of PTEN which is a growth repressor, as it dephosphorylates PIP3 back to its inactive form PIP2. This condition is seen in PTEN hamartoma tumor syndrome (PHTS). Not shown in the figure, but similar to PHTS, other growth repressors are the TSC1/2 complexes (tuber sclerosis complex), which inhibit mTORC1, but themselves are inhibited by AKT. The pathogenesis of variants in TSC1/2 is different, resulting in discrete tuberous growth of the cutaneous and CNS tissues, and predispose to variety of cancers. Of note, the PI3K/AKT/mTOR pathway is one pathway in which the growth factor activates.
